A glycan

Properties
- Mass: 2060.9 (Asn)
- Composition: (Gal)2 (GlcNAc)4 (LFuc)1 (Man)3 (Neu5Ac)1 (Asn)1

The glycan described above: (Gal)2 (GlcNAc)4 (LFuc)1 (Man)3 (Neu5Ac)1 (Asn)1
KEGG glycan G00204

Cross-references
- CCSD
- GlyTouCan: G30460NZ
- JCGGDB: JCGG-STR028760
